Organism: Homo sapiens
Source: PhosphoSitePlus regulatory sites

Modified sites with a known effect (3):
- K180 ubiquitylation: KFASFIDkVRFLEQQ | domain Filament | function: ubiquitination | PMID 29191848
- K194 ubiquitylation: QNKVLETkWTLLQEQ | domain Filament | function: ubiquitination | PMID 29191848
- K204 ubiquitylation: LLQEQGTkTVRQNLE | domain Filament | function: ubiquitination | PMID 29191848

Protein: KRT6A (keratin 6A)
Protein type: Cytoskeletal
UniProt: P02538
